Weichang'an
Homo sapiens, Comparative Toxicogenomics Database, MeSH C528002

Weichang'an results in decreased expression of mRNA:
- BCL2, STAT3 (PMID 17498489)
- PTBP3, RUFY3 (PMID 18161298)

Weichang'an results in decreased expression of protein:
- BCL2, PCNA (PMID 18161298)

Weichang'an results in increased cleavage of protein:
- CASP3, CASP9 (PMID 17498489)

Weichang'an results in decreased phosphorylation of protein:
- STAT3 (PMID 18161298)
